ARG4 (SGD:S000001060)
Organism: Saccharomyces cerevisiae S288C
Type: Gene Ontology causal activity model

Annotated activities:
- ARG4 has argininosuccinate lyase activity [direct assay: PMID 4578972]
- ARG4 acts in L-arginine biosynthetic process [direct assay: PMID 4578972]
Other statements:
- ARG4 (located in cytosol) [direct assay: PMID 205532]